Possible Homo sapiens genes, matched automatically to the figure's text: ZHX2, ARAF, BRAF, RAF1, MAP2K7, MAP2K1, MAP2K2, EPHB2, MAPK1, MAPK3, IGF1, IGF1R, KRAS, NRAS, PIK3CA, PIK3CB, PIK3CD, PIK3CG, PIK3R3, PIK3R4, PIK3R5, PIK3R6, PIK3R1, PIK3R2, AKT1, AKT2, AKT3, MTOR, IARS1, IRS1, IRS2, IRS4, APRT, MFAP1, ATP8A2, LDHA, LDHB, LDHC, PRKAA1, PRKAA2, PRKAB1, PRKAB2, PRKAG1, PRKAG2, PRKAG3, PFKL, PFKM, PFKP, PKM, PKLR, PAEP, PREP, PTPN22

Caption: Pancreatic cancer cell metabolism during a normal carbohydrate-rich diet versus a ketogenic diet. (A) Cancer cells undergo various metabolic modifications to satisfy their energy needs. High levels of insulin and insulin-like growth factor-I levels (IGF) induce upregulation of insulin/IGF-1-dependent phosphatidylinositol 3-kinase (PI3K)/Akt/mammalian target of the rapamycin (mTOR) system and the Ras/Raf/Mitogen-activated protein kinase/ERK kinase (MEK)/extracellular-signal-regulated kinase (ERK) cascade. KRAS mutation affects glucose dependency. The expression of glucose transporter 1 (GLUT1) is stimulated, increasing glucose uptake and glycolysis. Pyruvate kinase isoform M2 (PKM2) and lactate dehydrogenase (LDH) are over-expressed, so lactate levels increase. Hyperglycemia inhibits AMP-activated protein kinase (AMPK), which in term activates mTOR (B) KDs reduce circulating glucose, which halts glycolysis. Decreased blood glucose, insulin, and IGF-I levels inhibit the PI3K/Akt/mTOR pathway, and lactate production, therefore inducing selective starvation in cancer cells, and targeting proliferation and survival. Ketosis activates AMPK, which inhibits mTOR. Mitochondrial dysfunction and lack of the mitochondrial enzymes that metabolize ketone bodies (KBs) cause the mitochondria to decrease ATP production. Note: Upward red arrows mean upregulation; downward blue arrows mean downregulation.
Paper: Ketogenic Diets in Pancreatic Cancer and Associated Cachexia: Cellular Mechanisms and Clinical Perspectives. Natalia E. Cortez, et al. Nutrients. 2021 Sep;13(9):3202. PMC8471358, F3a
Pathway figure: Ketogenic Diets in Pancreatic Cancer and Associated Cachexia: Cellular Mechanisms and Clinical Perspectives
